Organisms with evidence: Solanum lycopersicum, Arabidopsis thaliana, Homo sapiens, Escherichia coli str. K-12 substr. MG1655, Alicycliphilus denitrificans, Metallosphaera sedula
Source: MetaCyc

Reaction steps:
1. 4-aminobutanoate + pyruvate <=> succinate semialdehyde + L-alanine (EC 2.6.1.96)
   enzyme: gamma aminobutyrate transaminase [Solanum lycopersicum], encoded by GABA-TP1 (Q84P54), GABA-TP2 (Q84P53)
   enzyme: γ-aminobutyrate transaminase (pyruvate dependent) [Arabidopsis thaliana], encoded by POP2 (At3g22200); cofactors: pyridoxal 5'-phosphate; located in mitochondrion
2. succinate semialdehyde + H2O + NAD+ => succinate + NADH + 2 H+ (EC 1.2.1.24)
   enzyme: succinate semialdehyde dehydrogenase [Homo sapiens], encoded by ALDH5A1 (P51649); activated by glutarate semialdehyde (allosteric); inhibited by 3-hydroxybenzaldehyde, Cu2+, Zn2+, disulfiram, Cr3+, Cd2+, Hg2+, 4-hydroxybenzaldehyde; located in mitochondrion
   enzyme: succinate semialdehyde dehydrogenase (NAD+) [Escherichia coli], encoded by sad (b1525); located in cytosol
   enzyme: succinate semialdehyde dehydrogenase, gene not recorded (protein succinic semialdehyde dehydrogenase); inhibited by AMP (competitive), NADH (competitive), ATP (noncompetitive), ADP, pyridoxal 5'-phosphate, 4-hydroxybenzaldehyde
   enzyme: succinate semialdehyde dehydrogenase [Solanum lycopersicum], encoded by SSR1 (B1Q3F6)
   enzyme: succinate-semialdehyde dehydrogenase (NAD+) [Escherichia coli], encoded by puuC (b1300); located in cytosol
   enzyme: succinate semialdehyde dehydrogenase, gene not recorded (protein NAD-dependent succinate semialdehyde dehydrogenase)
   enzyme: succinate-semialdehyde dehydrogenase (NAD+) [Alicycliphilus denitrificans], encoded by nmpF (A0A222FYW4)
   enzyme: succinate semialdehyde dehydrogenase (NAD+) [Arabidopsis thaliana], encoded by SSADH1
3. H+ + NADPH + succinate semialdehyde => NADP+ + 4-hydroxybutanoate (EC 1.1.1.co)
   enzyme: succinate semialdehyde reductase (NADPH) [Homo sapiens], encoded by AKR7A2 (O43488)
   enzyme: succinate semialdehyde reductase [Metallosphaera sedula], encoded by ssr (Msed_1424); activated by Zn2+ (allosteric)
   enzyme: succinate semialdehyde reductase (NADPH) [Arabidopsis thaliana], encoded by GLYR1 (At3g25530)
   enzyme: succinate semialdehyde reductase [Homo sapiens], encoded by AKR7A2 (Q8NHP1)
   follows step 1

Genes (12): GABA-TP1, POP2, GABA-TP2, ALDH5A1, sad, SSR1, puuC, nmpF, SSADH1, AKR7A2, ssr, GLYR1

This is the pathway 4-aminobutanoate degradation IV

Identifier: PWY-6473
Synonyms: GABA metabolism during fruit ripening,4-aminobutyrate degradation IV,4-aminobutanoic acid degradation IV
Pathway class: 4-Aminobutanoate Degradation
Expected taxonomic range: Viridiplantae
